Reaction: docosan-1-ol (MNXM1370069) + O2 (MNXM735438) = docosanal (MNXM17381) + H2O2 (MNXM732620)
Mass and charge balanced.
Compounds:
- docosan-1-ol (MNXM1370069; chebi:31000), C22H46O, charge 0, SMILES CCCCCCCCCCCCCCCCCCCCCCO
- O2 (MNXM735438; chebi:15379), O2, charge 0, SMILES O=O
- docosanal (MNXM17381; metacycM:CPD-7879), C22H44O, charge 0, SMILES CCCCCCCCCCCCCCCCCCCCCC=O
- H2O2 (MNXM732620; chebi:16240), H2O2, charge 0, SMILES [H]OO[H]

The same reaction in each source database:
- ModelSEED: O2 + 1-docosanol = H2O2 + docosanal

Names: alcohol oxidase; ALCOHOL-OXIDASE-RXN.c.metaexp.CPD-7845_CPD-7879; alcohol:oxygen oxidoreductase; ethanol oxidase

Source identifiers: ModelSEED rxn37769
MetaNetX MNXR182467
